Organism: Rattus norvegicus
Source: iPTMnet
Note: the organism is that of the substrates

Substrates (phosphorylation sites) (1):
- Ppp1r12a (protein phosphatase 1, regulatory subunit 12A): S912 (UniProt); PMID 22673903

Enzyme: NUAK1
